# phosphatidylinositol phosphate synthase
KEGG ortholog K27681
Symbol: pgsA
EC: 2.7.8.-

Reactions catalysed
1D-myo-Inositol 3-phosphate + CDP-diacylglycerol <=> 1-Phosphatidyl-1D-myo-inositol 3-phosphate + CMP (R13328)

Pathways
Inositol phosphate metabolism (map00562)

Genes in model organisms
Mycobacterium tuberculosis H37Rv: pgsA1

Cross-references
COG: COG0558

References
Jackson M et al. Phosphatidylinositol is an essential phospholipid of mycobacteria. J Biol Chem 275:30092-9 (2000) PMID:10889206
